MNXR185996: oryzalexin E synthase

Reaction: oryzalexin E + Flavin + H2O = ent-sandaracopimaradien-3beta-ol + Reduced flavin + O2
Not balanced or not checked.
Compounds:
- oryzalexin E (MNXM128897; chebi:78259), C20H32O2, charge 0, SMILES C=C[C@@]1(C)C=C2CC[C@@H]3C(C)(C)[C@H](O)CC[C@@]3(C)[C@]2(O)CC1
- Flavin (MNXM729101; seedM:cpd11630), C12H9N4O2*, charge 0, SMILES [*]N1C2=CC(C)=C(C)C=C2N=C2C(=O)NC(=O)N=C21
- H2O (WATER; mnx:WATER), H2O, charge 0, SMILES [H]O[H]
- ent-sandaracopimaradien-3beta-ol (MNXM145668; chebi:78255), C20H32O, charge 0, SMILES C=C[C@@]1(C)C=C2CC[C@@H]3C(C)(C)[C@H](O)CC[C@@]3(C)[C@@H]2CC1
- Reduced flavin (MNXM728242; seedM:cpd21035), C12H11N4O2*, charge 0, SMILES [*]N1C2=CC(C)=C(C)C=C2NC2C(=O)NC(=O)N=C21
- O2 (MNXM735438; chebi:15379), O2, charge 0, SMILES O=O
EC numbers: 1.14.14.122 (oryzalexin E synthase)

The same reaction in each source database:
- ModelSEED rxn44909: O2 + Reduced flavin + 3alpha-hydroxy-ent-sandaracopimardiene = H2O + H+ + Flavin + oryzalexin E
